(Gal)1 (GalNAc)1 (GlcNAc)4 (LFuc)1 (Man)3 (Neu5Ac)1 (S)1
KEGG glycan G02692

[Properties]
* Mass: 2200
* Composition: (Gal)1 (GalNAc)1 (GlcNAc)4 (LFuc)1 (Man)3 (Neu5Ac)1 (S)1
